Reaction: Riboflavin-5-phosphate + 2-Hydroxy-3-butynoate <-> Reduced FMN + 2-Oxo-3-butynoate (SABIO-RK)
MetaNetX Reaction: MNXR132825

Pseudomonas putida: (S)-mandelate dehydrogenase (EC 1.1.99.31), mdlB (P20932). Source: Role of glycine 81 in (S)-mandelate dehydrogenase from Pseudomonas putida in substrate specificity and oxidase activity (PMID 15311930).
  2-Hydroxy-3-butynoate + Riboflavin-5-phosphate => Reduced FMN + 2-Oxo-3-butynoate; recombinant; pH 7.5, 20 °C; Km(2-Hydroxy-3-butynoate) 0.022 M, kcat 3.9 ± 0.1 s^-1
  2-Hydroxy-3-butynoate + Riboflavin-5-phosphate => Reduced FMN + 2-Oxo-3-butynoate